Organism: Homo sapiens
Source: CORUM
Purification: two hybrid; coimmunoprecipitation; pull down
Reference: PMID 27044745

Subunits (2):
- PDZD11 (PDZ domain containing 11): PDZ domain-containing protein 11
- PLEKHA7 (pleckstrin homology domain containing A7): Pleckstrin homology domain-containing family A member 7

Complex: PLEKHA7-PDZD11 complex
Synonyms: MDCK cells
Functions: adherens junction
